fluoranthene
Rattus norvegicus, Comparative Toxicogenomics Database, MeSH C007738

Fluoranthene results in increased expression of mRNA:
- Ahrr, Cyp1b1, Tiparp (PMID 25268939)
- Cyp1a1 (PMID 18711122)

Fluoranthene affects the expression of mRNA:
- Cyp1a1, Cyp1b1 (PMID 27099206)

Fluoranthene results in decreased expression of protein:
- Esr1 (PMID 18634860)
- Gjb1 (PMID 25268939)

Fluoranthene analog results in increased activity of protein:
- Ahr (PMID 25500124)

Fluoranthene results in decreased activity of protein:
- Cyp1a1 (PMID 9586956)

Interactions in context:
- [1,2,5,6-dibenzanthracene co-treated with fluoranthene] affects the expression of ABCD3 mRNA (PMID 18711122)
- [1,2,5,6-dibenzanthracene co-treated with fluoranthene] affects the expression of ACOX2 mRNA (PMID 18711122)
- TNF protein inhibits the reaction [fluoranthene results in increased expression of AHRR mRNA] (PMID 25268939)
- [1,2,5,6-dibenzanthracene co-treated with fluoranthene] affects the expression of AKR1B1 mRNA (PMID 18711122)
- [Benzo(a)pyrene co-treated with fluoranthene] affects the expression of ARFGAP1 mRNA (PMID 18711122)
- [1,2,5,6-dibenzanthracene co-treated with fluoranthene] affects the expression of CDH17 mRNA (PMID 18711122)
- [1,2,5,6-dibenzanthracene co-treated with fluoranthene] affects the expression of CLDN7 mRNA (PMID 18711122)
- [Benzo(a)pyrene co-treated with fluoranthene] affects the expression of CLDN7 mRNA (PMID 18711122)
- 1,2,5,6-dibenzanthracene promotes the reaction [fluoranthene results in increased expression of CYP1A1 mRNA] (PMID 18711122)
- Benzo(a)pyrene promotes the reaction [fluoranthene results in increased expression of CYP1A1 mRNA] (PMID 18711122)
- fluoranthene affects the reaction [Benzo(a)pyrene affects the expression of CYP1A1 mRNA] (PMID 27099206)
- fluoranthene inhibits the reaction [benzo(k)fluoranthene results in increased activity of CYP1A1 protein] (PMID 9586956)
- fluoranthene inhibits the reaction [Tetrachlorodibenzodioxin results in increased activity of CYP1A1 protein] (PMID 9586956)
- fluoranthene promotes the reaction [1,2,5,6-dibenzanthracene results in increased expression of CYP1A1 mRNA] (PMID 18711122)
- fluoranthene promotes the reaction [Benzo(a)pyrene results in increased expression of CYP1A1 mRNA] (PMID 18711122)
- TNF protein inhibits the reaction [fluoranthene results in increased expression of CYP1A1 mRNA] (PMID 25268939)
- [1,2,5,6-dibenzanthracene co-treated with fluoranthene] affects the expression of CYP1A2 mRNA (PMID 18711122)
- [Benzo(a)pyrene co-treated with fluoranthene] affects the expression of CYP1A2 mRNA (PMID 18711122)
- fluoranthene affects the reaction [Benzo(a)pyrene affects the expression of CYP1B1 mRNA] (PMID 27099206)
- [fluoranthene results in decreased activity of CYP1B1 protein] which results in decreased activity of dibenzo(a,l)pyrene (PMID 17961608)
- [fluoranthene results in decreased activity of CYP1B1 protein] which results in decreased susceptibility to dibenzo(a,l)pyrene (PMID 17961608)
- TNF protein promotes the reaction [fluoranthene results in increased expression of CYP1B1 mRNA] (PMID 25268939)
- [1,2,5,6-dibenzanthracene co-treated with fluoranthene] affects the expression of DUSP1 mRNA (PMID 18711122)
- [1,2,5,6-dibenzanthracene co-treated with fluoranthene] affects the expression of EHHADH mRNA (PMID 18711122)
- [1,2,5,6-dibenzanthracene co-treated with fluoranthene] affects the expression of HSD11B1 mRNA (PMID 18711122)
- [1,2,5,6-dibenzanthracene co-treated with fluoranthene] affects the expression of ID1 mRNA (PMID 18711122)
- [Benzo(a)pyrene co-treated with fluoranthene] affects the expression of ID1 mRNA (PMID 18711122)
- [1,2,5,6-dibenzanthracene co-treated with fluoranthene] affects the expression of LBP mRNA (PMID 18711122)
- [Benzo(a)pyrene co-treated with fluoranthene] affects the expression of ME1 mRNA (PMID 18711122)
- [1,2,5,6-dibenzanthracene co-treated with fluoranthene] affects the expression of NQO1 mRNA (PMID 18711122)
- [Benzo(a)pyrene co-treated with fluoranthene] affects the expression of NQO1 mRNA (PMID 18711122)
- [1,2,5,6-dibenzanthracene co-treated with fluoranthene] affects the expression of NUP58 mRNA (PMID 18711122)
- [1,2,5,6-dibenzanthracene co-treated with fluoranthene] affects the expression of NUPR1 mRNA (PMID 18711122)
- [Benzo(a)pyrene co-treated with fluoranthene] affects the expression of PFKFB1 mRNA (PMID 18711122)
- [1,2,5,6-dibenzanthracene co-treated with fluoranthene] affects the expression of PTGR1 mRNA (PMID 18711122)
- [Benzo(a)pyrene co-treated with fluoranthene] affects the expression of PTGR1 mRNA (PMID 18711122)
- [1,2,5,6-dibenzanthracene co-treated with fluoranthene] affects the expression of RRAD mRNA (PMID 18711122)
- [Benzo(a)pyrene co-treated with fluoranthene] affects the expression of RRAD mRNA (PMID 18711122)
- [1,2,5,6-dibenzanthracene co-treated with fluoranthene] affects the expression of SERPIND1 mRNA (PMID 18711122)
- [1,2,5,6-dibenzanthracene co-treated with fluoranthene] affects the expression of SLC16A1 mRNA (PMID 18711122)
- [Benzo(a)pyrene co-treated with fluoranthene] affects the expression of SLC16A1 mRNA (PMID 18711122)
- [Benzo(a)pyrene co-treated with fluoranthene] affects the expression of SMAD3 mRNA (PMID 18711122)
- [Benzo(a)pyrene co-treated with fluoranthene] affects the expression of SPTBN2 mRNA (PMID 18711122)
- TNF protein inhibits the reaction [fluoranthene results in increased expression of TIPARP mRNA] (PMID 25268939)
- [1,2,5,6-dibenzanthracene co-treated with fluoranthene] affects the expression of TSC22D3 mRNA (PMID 18711122)
- [1,2,5,6-dibenzanthracene co-treated with fluoranthene] affects the expression of TUBB5 mRNA (PMID 18711122)
- [Benzo(a)pyrene co-treated with fluoranthene] affects the expression of TUBB5 mRNA (PMID 18711122)
- [1,2,5,6-dibenzanthracene co-treated with fluoranthene] affects the expression of UGCG mRNA (PMID 18711122)

Effects on cell and tissue processes:
- [fluoranthene co-treated with TNF protein] results in increased cell population proliferation, in Liver, Epithelial Cells, Cell Line (PMID 25268939)
- fluoranthene results in decreased gap junction channel activity, in Liver, Epithelial Cells, Cell Line (PMID 26023933)
- Resveratrol inhibits the reaction [fluoranthene results in decreased gap junction channel activity], in Liver, Epithelial Cells, Cell Line (PMID 26023933)
- tricyclodecane-9-yl-xanthogenate inhibits the reaction [fluoranthene results in decreased gap junction channel activity], in Liver, Epithelial Cells, Cell Line (PMID 26023933)
- [fluoranthene co-treated with TNF protein] affects regulation of cell cycle G1/S phase transition, in Liver, Epithelial Cells, Cell Line (PMID 25268939)
